MNXR164325: reaction in the MetaNetX namespace

Reaction: a 2,3-dihydroxybenzoyl-[DhbB aryl-carrier protein] (MNXM1089651) + H(+) (MNXM1) + AMP (MNXM728294) = a holo-[DhbB aryl-carrier protein] (MNXM1089765) + 2,3-dihydroxybenzoyl-5'-AMP (MNXM1978)
Mass and charge balanced.
Compounds:
- a 2,3-dihydroxybenzoyl-[DhbB aryl-carrier protein] (MNXM1089651; metacycM:23-dihydroxybenzoyl-DhbB), C21H29N3O11PS*2, charge -1, SMILES [*]N[C@@H](COP(=O)([O-])OCC(C)(C)[C@@H](O)C(=O)NCCC(=O)NCCSC(=O)C1=C(O)C(O)=CC=C1)C([*])=O
- H(+) (MNXM1; mnx:PROTON), H, charge 1, SMILES [H+]
- AMP (MNXM728294; chebi:456215), C10H12N5O7P, charge -2, SMILES NC1=NC=NC2=C1N=CN2[C@@H]1O[C@H](COP(=O)([O-])[O-])[C@@H](O)[C@H]1O
- a holo-[DhbB aryl-carrier protein] (MNXM1089765; metacycM:Holo-DhbB), C14H25N3O8PS*2, charge -1, SMILES [*]N[C@@H](COP(=O)([O-])OCC(C)(C)[C@@H](O)C(=O)NCCC(=O)NCCS)C([*])=O
- 2,3-dihydroxybenzoyl-5'-AMP (MNXM1978; chebi:57417), C17H17N5O10P, charge -1, SMILES NC1=NC=NC2=C1N=CN2[C@@H]1O[C@H](COP(=O)([O-])OC(=O)C2=C(O)C(O)=CC=C2)[C@@H](O)[C@H]1O

The same reaction in each source database:
- MetaCyc RXN-19449: (2,3-dihydroxybenzoyl)adenylate + a holo-[DhbB aryl-carrier protein] => a 2,3-dihydroxybenzoyl-[DhbB aryl-carrier protein] + AMP + H+
